MNXR152360: UDPglucose:anthocyanidin 3-O-beta-D-glucosyltransferase

Reaction: UDP (MNXM1102128) + Anthocyanidin-3-O-D-glucoside (MNXM738238) = UDP-alpha-D-glucose (MNXM1364019) + an anthocyanidin (MNXM733640)
Mass and charge balanced.
Compounds:
- UDP (MNXM1102128; chebi:58223), C9H11N2O12P2, charge -3, SMILES O=C1C=CN([C@@H]2O[C@H](COP(=O)([O-])OP(=O)([O-])[O-])[C@@H](O)[C@H]2O)C(=O)N1
- Anthocyanidin-3-O-D-glucoside (MNXM738238; seedM:cpd12430), C21H18O10*2, charge 0, SMILES [*]C1=CC(C2=C(O[C@@H]3O[C@H](CO)[C@@H](O)[C@H](O)[C@H]3O)C=C3C(=O)C=C(O)C=C3O2)=CC([*])=C1O
- UDP-alpha-D-glucose (MNXM1364019; chebi:58885), C15H22N2O17P2, charge -2, SMILES O=C1C=CN([C@@H]2O[C@H](COP(=O)([O-])OP(=O)([O-])O[C@H]3O[C@H](CO)[C@@H](O)[C@H](O)[C@H]3O)[C@@H](O)[C@H]2O)C(=O)N1
- an anthocyanidin (MNXM733640; chebi:143576), C15H7O5*2, charge -1, SMILES [*]C1=CC(C2=[O+]C3=C(C=C2[O-])C([O-])=CC(O)=C3)=CC([*])=C1O
EC numbers: 2.4.1.115 (anthocyanidin 3-O-glucosyltransferase)

The same reaction in each source database:
- ModelSEED rxn06487 (UDPglucose:anthocyanidin 3-O-beta-D-glucosyltransferase; R03797): UDP-glucose + Anthocyanidin = UDP + Anthocyanidin-3-O-D-glucoside
